uridine(out) + 2 Na(+)(out) = uridine(in) + 2 Na(+)(in)
Rhea reaction RHEA:69907

Left side:
- uridine (outside): CHEBI:16704; formula C9H12N2O6, charge 0; SMILES O=c1ccn([C@@H]2O[C@H](CO)[C@@H](O)[C@H]2O)c(=O)[nH]1
- 2 x Na(+) [sodium(1+)] (outside): CHEBI:29101; formula Na, charge 1; SMILES [Na+]
Right side:
- uridine (inside): CHEBI:16704; formula C9H12N2O6, charge 0; SMILES O=c1ccn([C@@H]2O[C@H](CO)[C@@H](O)[C@H]2O)c(=O)[nH]1
- 2 x Na(+) [sodium(1+)] (inside): CHEBI:29101; formula Na, charge 1; SMILES [Na+]
Reaction SMILES (left to right): O=C1C=CN([C@@H]2O[C@H](CO)[C@@H](O)[C@H]2O)C(=O)N1.[Na+].[Na+]>>O=C1C=CN([C@@H]2O[C@H](CO)[C@@H](O)[C@H]2O)C(=O)N1.[Na+].[Na+]
Status: approved, transport across a membrane, chemically balanced.

Enzymes curated in Swiss-Prot (4 proteins, 4 organisms):
- Homo sapiens (Human): SLC28A3, Solute carrier family 28 member 3 (Q9HAS3; experimental; PMID:11032837, PMID:21795683)
- Mus musculus (Mouse): Slc28a3, Solute carrier family 28 member 3 (Q9ERH8; experimental; PMID:11032837)
- Eptatretus stoutii (Pacific hagfish): SLC28A3, Solute carrier family 28 member 3 (Q9UA35; by similarity)
- Rattus norvegicus (Rat): Slc28a3, Solute carrier family 28 member 3 (Q8VIH3; by similarity)

Literature: PMID:11032837
